cannabidivarin
Mus musculus, Comparative Toxicogenomics Database, MeSH C580853

Cannabidivarin results in increased expression of mRNA:
- Myog, Tnnt1 (PMID 30074247)

Cannabidivarin results in increased activity of protein:
- Trpv1 (PMID 30074247)

Interactions in context:
- cannabidivarin inhibits the reaction [DMD gene mutant form results in decreased expression of ATG12 mRNA] (PMID 30074247)
- cannabidivarin inhibits the reaction [DMD gene mutant form results in decreased expression of ATG4B mRNA] (PMID 30074247)
- cannabidivarin inhibits the reaction [DMD gene mutant form results in decreased expression of BECN1 mRNA] (PMID 30074247)
- cannabidivarin inhibits the reaction [DMD gene mutant form results in decreased expression of ULK1 mRNA] (PMID 30074247)
- cannabidivarin inhibits the reaction [DMD gene mutant form results in increased expression of IL6 protein] (PMID 30074247)
- cannabidivarin inhibits the reaction [DMD gene mutant form results in increased expression of IL6RA mRNA] (PMID 30074247)
- cannabidivarin inhibits the reaction [DMD gene mutant form results in increased expression of NOS2 mRNA] (PMID 30074247)
- cannabidivarin inhibits the reaction [DMD gene mutant form results in increased expression of TGFB1 mRNA] (PMID 30074247)
- cannabidivarin inhibits the reaction [DMD gene mutant form results in increased expression of TNF mRNA] (PMID 30074247)
- cannabidivarin inhibits the reaction [DMD gene mutant form results in increased expression of TNF protein] (PMID 30074247)
- TRPV1 gene mutant form results in decreased susceptibility to cannabidivarin (PMID 30633929)

Effects on cell and tissue processes:
- cannabidivarin inhibits the reaction [[Iodoacetic Acid affects ATP metabolic process] which results in decreased abundance of Adenosine Triphosphate], in Hippocampus, Neurons, Cell Line (PMID 31104297)
- cannabidivarin inhibits the reaction [Glutamic Acid results in increased ferroptosis], in Hippocampus, Neurons, Cell Line (PMID 31104297)
- cannabidivarin inhibits the reaction [DMD gene mutant form results in increased negative regulation of autophagy], in Leg, Muscle, Skeletal (PMID 30074247)
- cannabidivarin inhibits the reaction [DMD gene mutant form results in increased negative regulation of autophagy], in Diaphragm (PMID 30074247)
- cannabidivarin inhibits the reaction [DMD gene mutant form results in increased negative regulation of locomotion involved in locomotory behavior] (PMID 30074247)
- cannabidivarin results in increased positive regulation of cytosolic calcium ion concentration, in Myoblasts, Skeletal, Cell Line (PMID 30074247)
- iodoresiniferatoxin inhibits the reaction [cannabidivarin results in increased positive regulation of cytosolic calcium ion concentration], in Myoblasts, Skeletal, Cell Line (PMID 30074247)
- cannabidivarin inhibits the reaction [DMD gene mutant form results in increased positive regulation of inflammatory response], in Leg, Muscle, Skeletal (PMID 30074247)
- cannabidivarin inhibits the reaction [DMD gene mutant form results in increased positive regulation of inflammatory response], in Diaphragm (PMID 30074247)
- cannabidivarin results in increased positive regulation of myoblast fusion, in Myoblasts, Skeletal, Cell Line (PMID 30074247)
- cannabidivarin results in decreased response to electrical stimulus, in Body Regions (PMID 30633929)
